A KEGG ortholog group

[Functional classification]
  KEGG Orthology (KO) > Brite Hierarchies > Protein families: metabolism > Lipopolysaccharide biosynthesis proteins
  Lipopolysaccharide biosynthesis proteins > Core region

Name of this ortholog: mannosyltransferase
KEGG ortholog K12989
Symbol: lpcC
EC: 2.4.1.-

[Cross-references]
  CAZy: GT4

[References]
  Kadrmas JL et al. Cloning and overexpression of glycosyltransferases that generate the lipopolysaccharide core of Rhizobium leguminosarum. J Biol Chem 273:26432-40 (1998) PMID:9756877
  Lagares A et al. Genetic characterization of a Sinorhizobium meliloti chromosomal region in lipopolysaccharide biosynthesis. J Bacteriol 183:1248-58 (2001) PMID:11157937
